YNL058C (SGD:S000005003)
Organism: Saccharomyces cerevisiae S288C
Type: Gene Ontology causal activity model

Annotated activities:
- YNL058C has no recorded molecular function [no data found: GO_REF:0000015]
- YNL058C has no recorded biological process [no data found: GO_REF:0000015]
Other statements:
- YNL058C (located in endoplasmic reticulum) [high throughput direct assay: PMID 26928762]
- YNL058C (located in fungal-type vacuole) [high throughput direct assay: PMID 14562095]